Compound: Diosmetin
KEGG compound C10038
Also called: Luteolin 4'-methyl ether

[Properties]
* Formula: C16H12O6
* Exact mass: 300.0634
* Mol weight: 300.2629

[Classification]
* Lipids > PK  Polyketides > PK12 Flavonoids > PK1211 Flavones and Flavonols
* Phytochemical compounds > Flavonoids > Flavonoids > Flavones

[Cross-references]
* CAS: 520-34-3
* PubChem: 12224
* ChEBI: 4630
* LIPIDMAPS: LMPK12110824
* KNApSAcK: C00001036
* PDB-CCD: J8D[PDBj]
* 3DMET: B03481
* NIKKAJI: J831A
